Selenocysteinyl-tRNA(Sec) biosynthesis in Dictyoglomus turgidum (strain DSM 6724 / Z-1310)

Class: Aminoacyl-tRNA biosynthesis

Sub-pathway: L-seryl-tRNA(Sec) from L-serine and tRNA(Sec)
Step 1 of 1: Serine--tRNA ligase, gene serS (Dtur_1382), UniProt B8E0R9, EC 6.1.1.11
  tRNA(Ser) + L-serine + ATP = L-seryl-tRNA(Ser) + AMP + diphosphate + H(+) [RHEA:12292]
  tRNA(Sec) + L-serine + ATP = L-seryl-tRNA(Sec) + AMP + diphosphate + H(+) [RHEA:42580]
  Location: Cytoplasm
  Evidence for the pathway: by sequence model
